MNXR162611: Efflux of rosuvastatin-5S-lactone into bile

Reaction: H(+) (MNXM1) [side 1] + ADP (MNXM40333) [side 1] + Rosuvastatin-5S-lactone (MNXM744875) [side 2] + phosphate (MNXM9) [side 1] = ATP (MNXM3) [side 1] + Rosuvastatin-5S-lactone (MNXM744875) [side 1] + H2O (WATER) [side 1]
Mass and charge balanced. Transport between compartments.

The same reaction in each source database:
- BiGG RSVLACteb (Efflux of rosuvastatin-5S-lactone into bile): ADP C10H12N5O10P2 [cytosol] + H+ [cytosol] + Phosphate [cytosol] + Rosuvastatin-5S-lactone [extracellular] = ATP C10H12N5O13P3 [cytosol] + H2O H2O [cytosol] + Rosuvastatin-5S-lactone [cytosol]
